IPA analysis based hnRNPD networks in oral cancer
Nuclear heterogeneous nuclear ribonucleoprotein D is associated with poor prognosis and interactome analysis reveals its novel binding partners in oral cancer. Manish Kumar, et al. J Transl Med. 2015;13:285. PMC4553214, F2

IPA analysis based hnRNPD networks in oral cancer. Network analysis obtained using Ingenuity Pathway Analysis (IPA) demonstrating interactions (direct/indirect) of hnRNPD with proteins involved in cellular signaling pathways including mTOR and eNOS; Double strand DNA repair mechanism (XRCC5, XRCC6); Chromatin remodeling (SMARCC1, SMARCC2, SMARCB1, SMARCD1, SMARCD2, SMARCE1 and histone family of proteins including H1, H2A, H2B and H4); Telomere maintenance (hnRNPA2/B1, XRCC5, XRCC6, hnRNPA1); RISC (short-interfering-RNA-mediated gene silencing) (EIF2C1, EIF2C2, EIF2C3), RNA splicing, stability, translation and decay (ribosomal proteins 28S, 40S and 60S; ATP dependent RNA helicases, mRNA cap guanine-N7 methyltransferase, RNMT, RAE1, PTBP1, FIP1L1, DHX15, RSL1D1, RBMS1, RBM12B)

Text mining of the figure suggests these Homo sapiens genes: MTOR, CP, ELF4, RPS2, RPS3, RPS16, RPS14, RPLP0, RPL6, PABPC1, AGO1, DDX3X, RTCB, TFG, RPL13, AGO2, AGO3, MYL6, ELAVL1, SYNCRIP, SNRNP70, NUCLEOLIN, KHDRBS1, NONO, TRIM2, SF1, KHSRP, TAF15, ILF3, RBM14, HNRNPU, HNRNPD, FUS, ATXN2, HNRNPA1, TIAL1, RBMX, YBX1, SMARCC2, HNRNPM, HNRNPL, HNRNPC, SNRPD3, HNRNPR, HNRNPAB, HNRNPH3, ARID1A, HNRNPA0, SMARCE1, HNRNPF, HNRNPH1, HNRNPK, XRCC6
Text mining of the figure suggests these Mus musculus genes: Mtor, Cp, Elf4, Rps2, Rps3, Rps16, Rps14, Rplp0, Rpl6, Pabpc1, Ago1, Ddx3x, Rtcb, Tfg, Rpl13, Ago2, Ago3, Actb, Myl6, Elavl1, Syncrip, Snrnp70, Nucleolin, It, Khdrbs1, Nono, Trim2, Sf1, Khsrp, Taf15, Ilf3, Rbm14, Hnrnpu, Hnrnpd, Fus, Atxn2, Hnrnpa1, Tial1, Rbmx, Ybx1, Smarcc2, Hnrnpm, Hnrnpl, Hnrnpc, Snrpd3, Hnrnpr, Hnrnpab, Hnrnph3, Arid1a, Hnrnpa0, Smarce1, Hnrnpf, Hnrnph1, Hnrnpk, Xrcc6
